Curated chemical-gene interactions, Comparative Toxicogenomics Database
Organism: Diplodus cervinus

Effects on cell and tissue processes:
- the compound results in decreased thioredoxin-disulfide reductase activity, in Kidney (PMID 22888199)
- the compound results in decreased thioredoxin-disulfide reductase activity, in Liver (PMID 22888199)
- Selenium inhibits the reaction [the compound results in decreased thioredoxin-disulfide reductase activity], in Liver (PMID 22888199)

Compound: Mercury (MeSH D008628)
